butralin
Rattus norvegicus, Comparative Toxicogenomics Database, MeSH C006852

Butralin results in increased expression of mRNA:
- Bax, Bcl2, Ptgs2 (PMID 32488703)
- Ace, Ace2 (PMID 34240313)

Butralin results in decreased expression of mRNA:
- Acsm2 (PMID 34240313)

Butralin results in decreased activity of protein:
- Cat (PMID 32488703)

Butralin results in increased activity of protein:
- Gpt (PMID 32488703)

Interactions in context:
- Gum Arabic inhibits the reaction [butralin results in increased expression of ACE mRNA] (PMID 34240313)
- Gum Arabic inhibits the reaction [butralin results in increased expression of ACE2 mRNA] (PMID 34240313)
- Gum Arabic inhibits the reaction [butralin results in decreased expression of ACSM2 mRNA] (PMID 34240313)
- Gum Arabic inhibits the reaction [butralin results in decreased activity of CAT protein] (PMID 34240313)

Effects on cell and tissue processes:
- butralin results in increased alkaline phosphatase activity, in Serum (PMID 32488703)
- butralin affects creatinine metabolic process, in Serum (PMID 34240313)
- [butralin affects creatinine metabolic process] which results in increased abundance of Creatinine, in Serum (PMID 34240313)
- Gum Arabic inhibits the reaction [[butralin affects creatinine metabolic process] which results in increased abundance of Creatinine], in Serum (PMID 34240313)
- butralin results in increased detection of oxidative stress, in Kidney (PMID 34240313)
- [butralin results in increased detection of oxidative stress] which results in increased abundance of Malondialdehyde, in Kidney (PMID 34240313)
- Gum Arabic inhibits the reaction [[butralin results in increased detection of oxidative stress] which results in increased abundance of Malondialdehyde], in Kidney (PMID 34240313)
- butralin results in increased DNA catabolic process, endonucleolytic, in Kidney (PMID 34240313)
- Gum Arabic inhibits the reaction [butralin results in increased DNA catabolic process, endonucleolytic], in Kidney (PMID 34240313)
- butralin results in decreased glutathione peroxidase activity, in Kidney (PMID 34240313)
- Gum Arabic inhibits the reaction [butralin results in decreased glutathione peroxidase activity], in Kidney (PMID 34240313)
- butralin results in decreased glutathione transferase activity, in Liver (PMID 32488703)
- butralin results in increased L-aspartate:2-oxoglutarate aminotransferase activity, in Serum (PMID 32488703)
- butralin affects lipid catabolic process, in Liver (PMID 32488703)
- [butralin affects lipid catabolic process] which results in increased abundance of Lipid Peroxides, in Liver (PMID 32488703)
- butralin affects reactive oxygen species metabolic process, in Liver, Intracellular Space (PMID 32488703)
- [butralin affects reactive oxygen species metabolic process] which results in increased abundance of Reactive Oxygen Species, in Liver, Intracellular Space (PMID 32488703)
- butralin results in decreased superoxide dismutase activity, in Liver (PMID 32488703)
